yeast-GEM: Transport [erm, gm]
Organism: Saccharomyces cerevisiae S288C
40 reactions and 3 genes.

1. diglyceride (1-16:0, 2-16:1) transport, ER membrane-Golgi membrane
   diglyceride (1-16:0, 2-16:1) [endoplasmic reticulum membrane] <=> diglyceride (1-16:0, 2-16:1) [Golgi membrane]

2. diglyceride (1-16:1, 2-16:1) transport, ER membrane-Golgi membrane
   diglyceride (1-16:1, 2-16:1) [endoplasmic reticulum membrane] <=> diglyceride (1-16:1, 2-16:1) [Golgi membrane]

3. diglyceride (1-18:0, 2-16:1) transport, ER membrane-Golgi membrane
   diglyceride (1-18:0, 2-16:1) [endoplasmic reticulum membrane] <=> diglyceride (1-18:0, 2-16:1) [Golgi membrane]

4. diglyceride (1-18:1, 2-16:1) transport, ER membrane-Golgi membrane
   diglyceride (1-18:1, 2-16:1) [endoplasmic reticulum membrane] <=> diglyceride (1-18:1, 2-16:1) [Golgi membrane]

5. diglyceride (1-16:0, 2-18:1) transport, ER membrane-Golgi membrane
   diglyceride (1-16:0, 2-18:1) [endoplasmic reticulum membrane] <=> diglyceride (1-16:0, 2-18:1) [Golgi membrane]

6. diglyceride (1-16:1, 2-18:1) transport, ER membrane-Golgi membrane
   diglyceride (1-16:1, 2-18:1) [endoplasmic reticulum membrane] <=> diglyceride (1-16:1, 2-18:1) [Golgi membrane]

7. diglyceride (1-18:0, 2-18:1) transport, ER membrane-Golgi membrane
   diglyceride (1-18:0, 2-18:1) [endoplasmic reticulum membrane] <=> diglyceride (1-18:0, 2-18:1) [Golgi membrane]

8. diglyceride (1-18:1, 2-18:1) transport, ER membrane-Golgi membrane
   diglyceride (1-18:1, 2-18:1) [endoplasmic reticulum membrane] <=> diglyceride (1-18:1, 2-18:1) [Golgi membrane]

9. phosphatidate (1-16:0, 2-16:1) transport, ER membrane-Golgi membrane
   phosphatidate (1-16:0, 2-16:1) [endoplasmic reticulum membrane] <=> phosphatidate (1-16:0, 2-16:1) [Golgi membrane]

10. phosphatidate (1-16:1, 2-16:1) transport, ER membrane-Golgi membrane
   phosphatidate (1-16:1, 2-16:1) [endoplasmic reticulum membrane] <=> phosphatidate (1-16:1, 2-16:1) [Golgi membrane]

11. phosphatidate (1-18:0, 2-16:1) transport, ER membrane-Golgi membrane
   phosphatidate (1-18:0, 2-16:1) [endoplasmic reticulum membrane] <=> phosphatidate (1-18:0, 2-16:1) [Golgi membrane]

12. phosphatidate (1-18:1, 2-16:1) transport, ER membrane-Golgi membrane
   phosphatidate (1-18:1, 2-16:1) [endoplasmic reticulum membrane] <=> phosphatidate (1-18:1, 2-16:1) [Golgi membrane]

13. phosphatidate (1-16:0, 2-18:1) transport, ER membrane-Golgi membrane
   phosphatidate (1-16:0, 2-18:1) [endoplasmic reticulum membrane] <=> phosphatidate (1-16:0, 2-18:1) [Golgi membrane]

14. phosphatidate (1-16:1, 2-18:1) transport, ER membrane-Golgi membrane
   phosphatidate (1-16:1, 2-18:1) [endoplasmic reticulum membrane] <=> phosphatidate (1-16:1, 2-18:1) [Golgi membrane]

15. phosphatidate (1-18:0, 2-18:1) transport, ER membrane-Golgi membrane
   phosphatidate (1-18:0, 2-18:1) [endoplasmic reticulum membrane] <=> phosphatidate (1-18:0, 2-18:1) [Golgi membrane]

16. phosphatidate (1-18:1, 2-18:1) transport, ER membrane-Golgi membrane
   phosphatidate (1-18:1, 2-18:1) [endoplasmic reticulum membrane] <=> phosphatidate (1-18:1, 2-18:1) [Golgi membrane]

17. 1-phosphatidyl-1D-myo-inositol (1-16:0, 2-16:1) transport, ER membrane-Golgi membrane
   1-phosphatidyl-1D-myo-inositol (1-16:0, 2-16:1) [endoplasmic reticulum membrane] <=> 1-phosphatidyl-1D-myo-inositol (1-16:0, 2-16:1) [Golgi membrane]

18. 1-phosphatidyl-1D-myo-inositol (1-16:1, 2-16:1) transport, ER membrane-Golgi membrane
   1-phosphatidyl-1D-myo-inositol (1-16:1, 2-16:1) [endoplasmic reticulum membrane] <=> 1-phosphatidyl-1D-myo-inositol (1-16:1, 2-16:1) [Golgi membrane]

19. 1-phosphatidyl-1D-myo-inositol (1-18:0, 2-16:1) transport, ER membrane-Golgi membrane
   1-phosphatidyl-1D-myo-inositol (1-18:0, 2-16:1) [endoplasmic reticulum membrane] <=> 1-phosphatidyl-1D-myo-inositol (1-18:0, 2-16:1) [Golgi membrane]

20. 1-phosphatidyl-1D-myo-inositol (1-18:1, 2-16:1) transport, ER membrane-Golgi membrane
   1-phosphatidyl-1D-myo-inositol (1-18:1, 2-16:1) [endoplasmic reticulum membrane] <=> 1-phosphatidyl-1D-myo-inositol (1-18:1, 2-16:1) [Golgi membrane]

21. 1-phosphatidyl-1D-myo-inositol (1-16:0, 2-18:1) transport, ER membrane-Golgi membrane
   1-phosphatidyl-1D-myo-inositol (1-16:0, 2-18:1) [endoplasmic reticulum membrane] <=> 1-phosphatidyl-1D-myo-inositol (1-16:0, 2-18:1) [Golgi membrane]

22. 1-phosphatidyl-1D-myo-inositol (1-16:1, 2-18:1) transport, ER membrane-Golgi membrane
   1-phosphatidyl-1D-myo-inositol (1-16:1, 2-18:1) [endoplasmic reticulum membrane] <=> 1-phosphatidyl-1D-myo-inositol (1-16:1, 2-18:1) [Golgi membrane]

23. 1-phosphatidyl-1D-myo-inositol (1-18:0, 2-18:1) transport, ER membrane-Golgi membrane
   1-phosphatidyl-1D-myo-inositol (1-18:0, 2-18:1) [endoplasmic reticulum membrane] <=> 1-phosphatidyl-1D-myo-inositol (1-18:0, 2-18:1) [Golgi membrane]

24. 1-phosphatidyl-1D-myo-inositol (1-18:1, 2-18:1) transport, ER membrane-Golgi membrane
   1-phosphatidyl-1D-myo-inositol (1-18:1, 2-18:1) [endoplasmic reticulum membrane] <=> 1-phosphatidyl-1D-myo-inositol (1-18:1, 2-18:1) [Golgi membrane]

25. phosphatidyl-L-serine (1-16:0, 2-16:1) transport, ER membrane-Golgi membrane
   phosphatidyl-L-serine (1-16:0, 2-16:1) [endoplasmic reticulum membrane] <=> phosphatidyl-L-serine (1-16:0, 2-16:1) [Golgi membrane]
   Genes: NEO1 or DNF3

26. phosphatidyl-L-serine (1-16:1, 2-16:1) transport, ER membrane-Golgi membrane
   phosphatidyl-L-serine (1-16:1, 2-16:1) [endoplasmic reticulum membrane] <=> phosphatidyl-L-serine (1-16:1, 2-16:1) [Golgi membrane]
   Genes: NEO1 or DNF3

27. phosphatidyl-L-serine (1-18:0, 2-16:1) transport, ER membrane-Golgi membrane
   phosphatidyl-L-serine (1-18:0, 2-16:1) [endoplasmic reticulum membrane] <=> phosphatidyl-L-serine (1-18:0, 2-16:1) [Golgi membrane]
   Genes: NEO1 or DNF3

28. phosphatidyl-L-serine (1-18:1, 2-16:1) transport, ER membrane-Golgi membrane
   phosphatidyl-L-serine (1-18:1, 2-16:1) [endoplasmic reticulum membrane] <=> phosphatidyl-L-serine (1-18:1, 2-16:1) [Golgi membrane]
   Genes: NEO1 or DNF3

29. phosphatidyl-L-serine (1-16:0, 2-18:1) transport, ER membrane-Golgi membrane
   phosphatidyl-L-serine (1-16:0, 2-18:1) [endoplasmic reticulum membrane] <=> phosphatidyl-L-serine (1-16:0, 2-18:1) [Golgi membrane]
   Genes: NEO1 or DNF3

30. phosphatidyl-L-serine (1-16:1, 2-18:1) transport, ER membrane-Golgi membrane
   phosphatidyl-L-serine (1-16:1, 2-18:1) [endoplasmic reticulum membrane] <=> phosphatidyl-L-serine (1-16:1, 2-18:1) [Golgi membrane]
   Genes: NEO1 or DNF3

31. phosphatidyl-L-serine (1-18:0, 2-18:1) transport, ER membrane-Golgi membrane
   phosphatidyl-L-serine (1-18:0, 2-18:1) [endoplasmic reticulum membrane] <=> phosphatidyl-L-serine (1-18:0, 2-18:1) [Golgi membrane]
   Genes: NEO1 or DNF3

32. phosphatidyl-L-serine (1-18:1, 2-18:1) transport, ER membrane-Golgi membrane
   phosphatidyl-L-serine (1-18:1, 2-18:1) [endoplasmic reticulum membrane] <=> phosphatidyl-L-serine (1-18:1, 2-18:1) [Golgi membrane]
   Genes: NEO1 or DNF3

33. phosphatidylethanolamine (1-16:0, 2-16:1) transport, Golgi membrane-ER membrane
   phosphatidylethanolamine (1-16:0, 2-16:1) [Golgi membrane] <=> phosphatidylethanolamine (1-16:0, 2-16:1) [endoplasmic reticulum membrane]
   Genes: DRS2

34. phosphatidylethanolamine (1-16:1, 2-16:1) transport, Golgi membrane-ER membrane
   phosphatidylethanolamine (1-16:1, 2-16:1) [Golgi membrane] <=> phosphatidylethanolamine (1-16:1, 2-16:1) [endoplasmic reticulum membrane]
   Genes: DRS2

35. phosphatidylethanolamine (1-18:0, 2-16:1) transport, Golgi membrane-ER membrane
   phosphatidylethanolamine (1-18:0, 2-16:1) [Golgi membrane] <=> phosphatidylethanolamine (1-18:0, 2-16:1) [endoplasmic reticulum membrane]
   Genes: DRS2

36. phosphatidylethanolamine (1-18:1, 2-16:1) transport, Golgi membrane-ER membrane
   phosphatidylethanolamine (1-18:1, 2-16:1) [Golgi membrane] <=> phosphatidylethanolamine (1-18:1, 2-16:1) [endoplasmic reticulum membrane]
   Genes: DRS2

37. phosphatidylethanolamine (1-16:0, 2-18:1) transport, Golgi membrane-ER membrane
   phosphatidylethanolamine (1-16:0, 2-18:1) [Golgi membrane] <=> phosphatidylethanolamine (1-16:0, 2-18:1) [endoplasmic reticulum membrane]
   Genes: DRS2

38. phosphatidylethanolamine (1-16:1, 2-18:1) transport, Golgi membrane-ER membrane
   phosphatidylethanolamine (1-16:1, 2-18:1) [Golgi membrane] <=> phosphatidylethanolamine (1-16:1, 2-18:1) [endoplasmic reticulum membrane]
   Genes: DRS2

39. phosphatidylethanolamine (1-18:0, 2-18:1) transport, Golgi membrane-ER membrane
   phosphatidylethanolamine (1-18:0, 2-18:1) [Golgi membrane] <=> phosphatidylethanolamine (1-18:0, 2-18:1) [endoplasmic reticulum membrane]
   Genes: DRS2

40. phosphatidylethanolamine (1-18:1, 2-18:1) transport, Golgi membrane-ER membrane
   phosphatidylethanolamine (1-18:1, 2-18:1) [Golgi membrane] <=> phosphatidylethanolamine (1-18:1, 2-18:1) [endoplasmic reticulum membrane]
   Genes: DRS2

Genes: NEO1, DNF3, DRS2